Reaction: (2S)-3-Hydroxy-1,2-propanediyl dibutanoate [side 1] = (2S)-3-Hydroxy-1,2-propanediyl dibutanoate [side 2]
Mass and charge balanced. Transport between compartments.
Compounds:
- (2S)-3-Hydroxy-1,2-propanediyl dibutanoate (MNXM9527; chebi:177530), C11H20O5, charge 0, SMILES CCCC(=O)OC[C@H](CO)OC(=O)CCC

The same reaction in each source database:
- ModelSEED: 1,2-dibutyrin [outside] = 1,2-dibutyrin [inside]

Names: TRANS-RXNBWI-115562.ce.maizeexp.CPD-13040_CPD-13040

Source identifiers: ModelSEED rxn29885
MetaNetX MNXR179068
